Probable 4-amino-4-deoxy-L-arabinose-phosphoundecaprenol flippase subunit ArnE (gene ARNE, UniProt P0CB28, HMDBP13792); also called L-Ara4N-phosphoundecaprenol flippase subunit ArnE, Undecaprenyl phosphate-aminoarabinose flippase subunit ArnE

Organism: Escherichia coli APEC O1
Specific function: Translocates 4-amino-4-deoxy-L-arabinose-phosphoundecaprenol (alpha-L-Ara4N-phosphoundecaprenol) from the cytoplasmic to the periplasmic side of the inner membrane.
Domains: EamA (PF00892)

Associated metabolites:
Lipopolysaccharide

Pathways:
lipopolysaccharide biosynthesis

Gene Ontology:
Biological process: lipopolysaccharide biosynthetic process; lipid A biosynthetic process
Cellular component: integral to plasma membrane
Molecular function: transmembrane transporter activity

References:
PMID 17293413